ALPG: pathway-derived functional interactions
Reactome functional interaction network. Organism: Homo sapiens.

ALPG is acted on by [catalysis] GPLD1.
ALPG is acted on by [expression control] TFAP2A.